MNXR160792: Phosphatidylinositol 4-kinase (16:1(9Z)/16:0)

Reaction: Phosphatidylinositol(16:1(9Z)/16:0) + ATP = 1-Phosphatidyl-1D-myo-inositol 4-phosphate(16:1(9Z)/16:0) + ADP
Not balanced or not checked.
Compounds:
- Phosphatidylinositol(16:1(9Z)/16:0) (MNXM1093613; biggM:pail1619Z160)
- ATP (MNXM3; chebi:30616), C10H12N5O13P3, charge -4, SMILES NC1=NC=NC2=C1N=CN2[C@@H]1O[C@H](COP(=O)([O-])OP(=O)([O-])OP(=O)([O-])[O-])[C@@H](O)[C@H]1O
- 1-Phosphatidyl-1D-myo-inositol 4-phosphate(16:1(9Z)/16:0) (MNXM1093669; biggM:pail4p1619Z160)
- ADP (MNXM40333; chebi:456216), C10H12N5O10P2, charge -3, SMILES NC1=NC=NC2=C1N=CN2[C@@H]1O[C@H](COP(=O)([O-])OP(=O)([O-])[O-])[C@@H](O)[C@H]1O

The same reaction in each source database:
- BiGG PIP4K_HDE_PALM_c (Phosphatidylinositol 4-kinase (16:1(9Z)/16:0)): ADP C10H12N5O10P2 + H+ + 1-Phosphatidyl-1D-myo-inositol 4-phosphate(16:1(9Z)/16:0) = ATP C10H12N5O13P3 + Phosphatidylinositol(16:1(9Z)/16:0)
